Cancer immunotherapy by PD-1 blockade
Organism: Homo sapiens. WikiPathways WP4585.
Classified as: adaptive immune response pathway; cancer pathway; cancer; T cell; neoplastic cell

Immune checkpoints are hardwired into the immune system and are crucial for maintaining self-tolerance. Tumors can use these checkpoints to protect themselves from immune system attacks. 
One such immune checkpoint is PD-1 (programmed cell death 1 protein), which binds to its ligand PD-L1 and inhibits immune cell activity, including T cell activity. By upregulating PD-L1, cancer cells can inhibit T cells that might otherwise attack.  One strategy for cancer immunotherapy is to block this kind of negative feedback, thereby increasing anti-cancer T-cell activity. For the PD-1 checkpoint, cancer immunotherapeutics block either the PD-1 receptor, or the PD-L1 ligand.
The 2018 Nobel prize in Physiology or Medicine was awarded to jointly to James Allison and Tasuku Honjo for their discovery of cancer therapy by inhibition of negative immune regulation. Phosphorylation sites were added based on information from PhosphoSitePlus (R), www.phosphosite.org.

Based on and figure 4B in the review by Pardoll and figure 1 in the review by Sharpe and Pauken.

Interactions (the order is not curated; it follows the arrows of the diagram):
1. MHC I (HLA-A) binds (CD8A, CD8B)
2. PDCD1LG2 binds PDCD1 {P at Tyr248, P at Tyr223}
3. Tumor-associated antigen binds TRA:CD3D:TRB:CD3E:CD3G complex
4. (Pembrolizumab, Nivolumab, Pidilizumab, AMP-224, Tislelizumab) inhibits PDCD1 {P at Tyr248, P at Tyr223}
5. (Durvalumab, Avelumab, Atezolizumab, MDX-1105) inhibits CD274 (PMID 30345906, 29347993, 28643244)
6. CD274 binds PDCD1 {P at Tyr248, P at Tyr223}
7. PTPN11 leads to IFNG
8. PTPN11 inhibits ZAP70 {P at Tyr319, P at Tyr474}
9. PTPN11 inhibits [PI3K signaling]
10. PTPN11 leads to BATF
11. PTPN11 inhibits [Ras signaling]
12. IFNG leads to STAT3
13. STAT3 leads to CD274
14. ZAP70 {P at Tyr319, P at Tyr474} leads to [PI3K signaling]
15. ZAP70 {P at Tyr319, P at Tyr474} leads to [Ras signaling]
16. [PI3K signaling] leads to (NFATC1, NFKB1, NFATC2, NFATC3, NFATC4, NFAT5)
17. (NFATC1, NFKB1, NFATC2, NFATC3, NFATC4, NFAT5) leads to T cell activation Growth Proliferation Survival [nucleus]
18. [Ras signaling] leads to (NFATC1, NFKB1, NFATC2, NFATC3, NFATC4, NFAT5)
19. BATF leads to BATF [nucleus]

Also drawn, without a connecting line: LCK; JUN [nucleus]

Genes and proteins (25): CD8A, CD274, IFNG, PDCD1LG2, HLA-A, STAT3, TRA, JUN, BATF, CD3D, ZAP70, LCK, NFATC1, PDCD1, PTPN11, TRB, HLA-DRB1, CD3E, CD3G, NFKB1, CD8B, NFATC2, NFATC3, NFATC4, NFAT5

Metabolites: Pembrolizumab (Wikidata Q13896859), Nivolumab (Wikidata Q7041828), Pidilizumab (Wikidata Q7191298), Durvalumab (Wikidata Q19904005), Avelumab (Wikidata Q21083261), Atezolizumab (Wikidata Q20707748), MDX-1105, AMP-224, Tislelizumab (KEGG Drug D11487)

Linked pathways: Ras signaling; PI3K signaling
Diagram labels: Tumor cell; T-cell induced PDL1 upregulation; T cell; Nucleus
References:
- Kaufman HL et al. (2018) Updated efficacy of avelumab in patients with previously treated metastatic Merkel cell carcinoma after ≥1 year of follow-up: JAVELIN Merkel 200, a phase 2 clinical trial. J Immunother Cancer. PMID 29347993
- Schmid P et al. (2018) Atezolizumab and Nab-Paclitaxel in Advanced Triple-Negative Breast Cancer. N Engl J Med. PMID 30345906
- Pardoll DM (2012) The blockade of immune checkpoints in cancer immunotherapy. Nat Rev Cancer. PMID 22437870
- Sharpe AH et al. (2018) The diverse functions of the PD1 inhibitory pathway. Nat Rev Immunol. PMID 28990585
- Hornbeck PV et al. (2015) PhosphoSitePlus, 2014: mutations, PTMs and recalibrations. Nucleic Acids Res. PMID 25514926
- Sadreddini S et al. (2019) Immune checkpoint blockade opens a new way to cancer immunotherapy. J Cell Physiol. PMID 30511409
- Syed YY (2017) Durvalumab: First Global Approval. Drugs. PMID 28643244